Relations of Homo sapiens MAT1A in Comparative Toxicogenomics Database, through Pathway Commons

MAT1A is affected by 17beta-estradiol [PMID 20106945, 31614463]; 2,2',4,4'-Tetrabromodiphenyl ether [PMID 31675489]; 2,3,7,8-tetrachlorodibenzodioxine [PMID 11489354, 20106945, 21632981, 33387578, 37318321]; 2,4,6-tribromophenol [PMID 31675489]; 2,4-dibromophenyl 2,4,6-tribromophenyl ether [PMID 31675489]; 3,3',5,5'-tetrabromobisphenol A [PMID 31675489]; 3-methylcholanthrene [PMID 22100608]; Arsenic [PMID 25304211]; O-methyleugenol [PMID 32234424]; aflatoxin B1 [PMID 14600272, 19770486, 20106945, 21632981, 21641981, 22100608 and 1 more]; benzo[a]pyrene [PMID 19770486, 27901495, 32234424]; bisphenol A [PMID 28505145, 31601247, 31675489]; butanal [PMID 26079696]; carmustine [PMID 15980968]; cisplatin [PMID 21791302]; copper(II) sulfate [PMID 19549813]; cyclosporin A [PMID 20106945, 25562108, 27989131]; decabromodiphenyl ether [PMID 31675489]; ethyl methanesulfonate [PMID 23649840]; ethylparaben [PMID 37690743]; methyl methanesulfonate [PMID 22100608, 23649840]; panobinostat [PMID 21791302]; paracetamol [PMID 29067470]; perfluorohexanesulfonic acid [PMID 25812627]; perfluorononanoic acid [PMID 25812627].
MAT1A is affected by propanal [PMID 26079696]; quercetin [PMID 21632981]; silicon dioxide [PMID 25895662]; sodium arsenite [PMID 29301061, 29361514]; tamoxifen [PMID 15590111]; urethane [PMID 28818685].